KIAA1755 (Homo sapiens): relations recorded in Comparative Toxicogenomics Database
This database curates links between chemicals and genes. Its gene-to-gene pairs are inferred by rule, often only because both genes are linked to the same chemical, so the cited papers may not show a direct effect.

KIAA1755 has its expression controlled by NOG [PMID 27188386]; TGFB1 [PMID 30165855].
KIAA1755 is affected by 17beta-estradiol [PMID 30165855]; Arsenic [PMID 24525453]; BKM120 [PMID 36139627]; N(alpha)-methyl-L-tryptophan [PMID 31054353]; benzo[a]pyrene [PMID 27901495]; bisphenol A [PMID 27685785]; dorsomorphin [PMID 27188386]; doxorubicin [PMID 29803840]; entinostat [PMID 27188386]; panobinostat [PMID 26272509, 27188386]; sodium arsenite [PMID 34032870]; sotorasib [PMID 36139627]; trametinib [PMID 36139627]; trichostatin A [PMID 24935251, 26272509, 27188386]; vorinostat [PMID 27188386].